Reaction: diphosphate (MNXM11) + 2 H(+) (MNXM1) + 4-Hydroxy-3-polyprenylbenzoate (MNXM5000) = 4-hydroxybenzoate (MNXM164) + all-trans-polyprenyl diphosphate (MNXM729010)
Mass and charge balanced.
Compounds:
- diphosphate (MNXM11; chebi:33019), HO7P2, charge -3, SMILES [H]OP(=O)([O-])OP(=O)([O-])[O-]
- H(+) (MNXM1; mnx:PROTON), H, charge 1, SMILES [H+]
- 4-Hydroxy-3-polyprenylbenzoate (MNXM5000; keggC:C05848), C17H22O3, charge 0, SMILES CC(C)=CCC/C(C)=C/CC1=C(O)C=CC(C(=O)O)=C1
- 4-hydroxybenzoate (MNXM164; chebi:17879), C7H5O3, charge -1, SMILES O=C([O-])C1=CC=C(O)C=C1
- all-trans-polyprenyl diphosphate (MNXM729010; chebi:55337), C10H20O7P2, charge 0, SMILES CC(C)=CCC/C(C)=C/COP(=O)(O)OP(=O)(O)O

The same reaction in each source database:
- KEGG: all-trans-Polyprenyl diphosphate + 4-Hydroxybenzoate <=> 4-Hydroxy-3-polyprenylbenzoate + Diphosphate

Names: polyisopentenylpyrolinate:4-hydroxybenzoate nonaprenyltransferase; 4-hydroxybenzoate polyprenyltransferase
EC numbers: 2.5.1.39 (4-hydroxybenzoate polyprenyltransferase)
Source identifiers: KEGG R05000
MetaNetX MNXR109278
